Alfentanil Action Pathway (SMP0000413, PW000419)

Organism: Homo sapiens
Category: Metabolite Pathway / Drug Action

Reactions:
1. Transport: Potassium [Cytoplasm] => Potassium [Extracellular Space]; transporter: Nicotinic Acetylcholine Receptor (CHRNB2, CHRNA4), Voltage Gated Potassium Channel (KCND2, KCNIP2)
2. Transport: Sodium [Extracellular Space] => Sodium [Cytoplasm]; transporter: Sodium channel (SCN10A, SCN1B), Nicotinic Acetylcholine Receptor (CHRNB2, CHRNA4)
3. Transport: Calcium [Extracellular Space] => Calcium [Cytoplasm]; transporter: L type Calcium channel (CACNA2D2, CACNB1, CACNA1A), Nicotinic Acetylcholine Receptor (CHRNB2, CHRNA4), Glutamate receptor ionotropic (GRIN3A, GRIN2A, GRIN1)
4. Transport: Norepinephrine => Norepinephrine [Extracellular Space]
5. Transport: Sodium [Extracellular Space] + Norepinephrine [Extracellular Space] => Norepinephrine + Sodium; transporter: Sodium-dependent noradrenaline transporter (SLC6A2)
6. Transport: Serotonin => Serotonin [Extracellular Space]
7. Transport: Sodium [Extracellular Space] + Serotonin [Extracellular Space] => Serotonin + Sodium; transporter: Sodium-dependent serotonin transporter (SLC6A4)
8. Transport: Sodium [Extracellular Space] + Dopamine [Extracellular Space] => Dopamine + Sodium; transporter: Sodium-dependent dopamine transporter (SLC6A3)
9. Transport: Dopamine => Dopamine [Extracellular Space]
10. Adenosine triphosphate [Neuron, Cytoplasm] + Water [Neuron, Cytoplasm] + 3 Sodium [Neuron, Cytoplasm] + 2 Potassium [Neuron, Extracellular Space] => Adenosine diphosphate [Neuron, Cytoplasm] + Phosphate [Neuron, Cytoplasm] + 3 Sodium [Neuron, Extracellular Space] + 2 Potassium [Neuron, Cytoplasm]; catalyst: Sodium/potassium ATPase (ATP1A3, ATP1A2, FXYD2, ATP1B3, ATP1A4, ATP1B2, ATP1B1, ATP1A1) in Cell Membrane; EC 3.6.3.9
11. Pro-opiomelanocortin (POMC) => Beta-endorphin (POMC); catalyst: Neuroendocrine convertase 2 (PCSK2); EC 3.4.21.94
12. Transport: Beta-endorphin (POMC) => Beta-endorphin (POMC) [Extracellular Space]

Regulation:
Activation (+): Norepinephrine activation of Alpha-1A adrenergic receptor; Alpha-1A adrenergic receptor (ADRA1A) [Cell Membrane]; Norepinephrine [Extracellular Space]
Activation (+): Dopamine activation of dopamine receptor; Dopamine [Extracellular Space]; D(1A) dopamine receptor (DRD1) [Cell Membrane]
Activation (+): Alfentanil; Alfentanil activation of Mu-type opioid receptor; Mu-type opioid receptor (OPRM1) [Cell Membrane]
Activation (+): Beta-Endorphin activation of Mu-Type Receptor; Beta-endorphin (POMC) [Extracellular Space]; Mu-type opioid receptor (OPRM1) [Cell Membrane]
Activation (+): Serotonin activate of 5-hydroxytryptamine receptor 1A; 5-hydroxytryptamine receptor 1A (HTR1A) [Cell Membrane]; Serotonin [Extracellular Space]

Linked pathways:
Alfentanil activation of Mu-type opioid receptor; Beta-Endorphin activation of Mu-Type Receptor; Serotonin activate of 5-hydroxytryptamine receptor 1A; Norepinephrine activation of Alpha-1A adrenergic receptor; Dopamine activation of dopamine receptor

Proteins:
Sodium/potassium-transporting ATPase subunit alpha-3 (ATP1A3, P13637); Alpha-1A adrenergic receptor (ADRA1A, P35348); Glutamate [NMDA] receptor subunit 3A (GRIN3A, Q8TCU5); Sodium channel subunit beta-1 (SCN1B, Q07699); ATPase, (Na+)/K+ transporting, beta 4 polypeptide (B7ZKV8); Beta-endorphin (POMC, P01203); Sodium channel protein type 10 subunit alpha (SCN10A, Q9Y5Y9); Sodium/potassium-transporting ATPase subunit gamma (FXYD2, P54710); Sodium/potassium-transporting ATPase subunit beta-3 (ATP1B3, P54709); Sodium-dependent noradrenaline transporter (SLC6A2, P23975); Neuroendocrine convertase 2 (PCSK2, P16519); Neuronal acetylcholine receptor subunit alpha-4 (CHRNA4, P43681); Pro-opiomelanocortin (POMC, P01189); D(1A) dopamine receptor (DRD1, P21728); Neuronal acetylcholine receptor subunit beta-2 (CHRNB2, P17787); Sodium-dependent serotonin transporter (SLC6A4, P31645); Sodium/potassium-transporting ATPase subunit beta-1 (ATP1B1, P05026); Sodium/potassium-transporting ATPase subunit beta-2 (ATP1B2, P14415); Sodium/potassium-transporting ATPase subunit alpha-4 (ATP1A4, Q13733); Sodium/potassium-transporting ATPase subunit alpha-1 (ATP1A1, P05023); Voltage-dependent calcium channel subunit alpha-2/delta-2 (CACNA2D2, Q9NY47); Sodium-dependent dopamine transporter (SLC6A3, Q01959); Voltage-dependent P/Q-type calcium channel subunit alpha-1A (CACNA1A, O00555); Mu-type opioid receptor (OPRM1, P35372); Glutamate [NMDA] receptor subunit zeta-1 (GRIN1, Q05586); 5-hydroxytryptamine receptor 1A (HTR1A, P08908); Voltage-dependent L-type calcium channel subunit beta-1 (CACNB1, Q02641); Kv channel-interacting protein 2 (KCNIP2, Q9NS61); Glutamate [NMDA] receptor subunit epsilon-1 (GRIN2A, Q12879); Potassium voltage-gated channel subfamily D member 2 (KCND2, Q9NZV8); Sodium/potassium-transporting ATPase subunit alpha-2 (ATP1A2, P50993)

Metabolites:
Adenosine diphosphate; Adenosine triphosphate; Alfentanil; Calcium; Dopamine; Norepinephrine; Phosphate; Potassium; Serotonin; Sodium; Water

Description:
Alfentanil (also known as Alfenta or Rapifen) is analgesic that can bind to mu-type opioid receptor to activate associated G-protein in the sensory neurons of central nervous system (CNS), which will reduce the level of intracellular cAMP by inhibiting adenylate cyclase. The binding of alfentanil will eventually lead to reduced pain because of decreased nerve conduction and release of neurotransmitter. Hyperpolarization of neuron is caused by inactivation of calcium channels and activation of potassium channels via facilitated by G-protein.

References:
PMID 18443637, PMID 7905839, PMID 7957926, PMID 7891175, PMID 11176968, PMID 10049321, PMID 8898206, PMID 1385409, PMID 1309651, PMID 7916667, PMID 9880589, PMID 10766861, PMID 10762351, PMID 9839820, PMID 16641997, PMID 21248752, PMID 7851891